EC 1.1.1.313: sulfoacetaldehyde reductase (NADPH) (BRENDA)
Synonyms: isethionate formation, reductase D, IsfD, IsfD2, NADPH-dependent sulfoacetaldehyde reductase
KEGG pathways: Taurine and hypotaurine metabolism
MetaCyc pathways: sulfoacetaldehyde degradation III

Krejcík, Z.; Hollemeyer, K.; Smits, T.H.; Cook, A.M. Isethionate formation from taurine in Chromohalobacter salexigens: purification of sulfoacetaldehyde reductase (2010), Microbiology, 156, 1547-1555.
Organisms: Chromohalobacter salexigens, Chromohalobacter salexigens DSM 3043
Substrates and products: 2-sulfoacetaldehyde + NADPH + H+ => isethionate + NADP+ [Chromohalobacter salexigens, Chromohalobacter salexigens DSM 3043]; 4-oxobutyrate + NADPH + H+ => ? [Chromohalobacter salexigens, Chromohalobacter salexigens DSM 3043]; NADH is not a substrate [Chromohalobacter salexigens, Chromohalobacter salexigens DSM 3043]
Cofactors: NADPH (highly specific for NADPH. NADH is not a substrate.) [Chromohalobacter salexigens]
Inhibitors (-): 4-oxobutyrate (90% substrate inhibition at 20 mM) [Chromohalobacter salexigens]; not inhibited by formaldehyde, acetaldehyde, betaine aldehyde, propionaldehyde, DL-glyceraldehyde, phosphonoacetaldehyde, glyoxylate, 2-oxobutyrate, 4-oxobutyrate and 3-sulfopropanaldehyde [Chromohalobacter salexigens]
KM: 0.061 mM for NADPH (in 0.02 mMTris/H2SO4 buffer, pH 9.0, at 23°C) [Chromohalobacter salexigens]; 0.13 mM for 2-sulfoacetaldehyde (in 0.02 mMTris/H2SO4 buffer, pH 9.0, at 23°C) [Chromohalobacter salexigens]
Source tissue: culture condition:ammonium-grown cell (IsfD is detected at low levels in extracts of ammonium-grown cells) [Chromohalobacter salexigens]; culture condition:taurine-grown cell (IsfD is detected at high levels in extracts of taurine-grown cells) [Chromohalobacter salexigens]
Molecular weight: 27000 Da (SDS-PAGE) [Chromohalobacter salexigens]; 27100 Da (estimated from amino acid sequence) [Chromohalobacter salexigens]
pH optimum: 9 (in Tris/H2SO4 buffer) [Chromohalobacter salexigens]
pH range: 6.5-9 (IsfD shows a broad pH optimum from about pH 6.5 to pH 9.5. There is a steep increase in activity from pH 4.5 (negligible activity) and an equally steep decrease above pH 9.5) [Chromohalobacter salexigens]
pH stability: 9 (IsfD is stable in Tris/H2SO4 buffer, pH 9.0) [Chromohalobacter salexigens]
Purification: Mono Q column chromatography, phenyl Superose gel filtration [Chromohalobacter salexigens]
Names used: isethionate formation, reductase D [Chromohalobacter salexigens]; IsfD (isoform, this enzyme represents the major portion of the IsfD activity described for taurine-grown cells) [Chromohalobacter salexigens]; IsfD2 (isoform, this enzyme is responsible for the low activity observed in extracts of ammonium-grown cells) [Chromohalobacter salexigens]; NADPH-dependent sulfoacetaldehyde reductase [Chromohalobacter salexigens]

Zhou, Y.; Wei, Y.; Lin, L.; Xu, T.; Ang, E.L.; Zhao, H.; Yuchi, Z.; Zhang, Y. Biochemical and structural investigation of sulfoacetaldehyde reductase from Klebsiella oxytoca (2019), Biochem. J., 476, 733-746 .
Organisms: Klebsiella oxytoca
Protein: isfD (D3U1D9)
Natural substrates and products: 2-sulfoacetaldehyde + NADPH + H+ <=> isethionate + NADP+
Substrates and products: 2-aminoacetaldehyde + CO2 + NADPH + H+ <=> L-serine + NADP+ (overall reaction, the enzyme also shows high serine 3-dehydrogenase activity, EC 1.1.1.276); 3-hydroxypropionate + NADPH + H+ <=> ? + NADP+
Cofactors: no activity with NAD+/NADH; NADP+; NADPH (the side chains of T13, R36, R37 form hydrogen bond interactions with the 20-phosphate group of NADPH)
KM: Michaelis-Menten kinetics; 0.0116 mM for NADP+ (pH 10.0, 22°C, recombinant enzyme); 50.8 mM for isethionate (pH 10.0, 22°C, recombinant enzyme)
kcat: 0.15 s-1 for NADP+ (pH 10.0, 22°C, recombinant enzyme); 0.15 s-1 for isethionate (pH 10.0, 22°C, recombinant enzyme)
kcat/KM: 0.003 mM-1 s-1 for isethionate (pH 10.0, 22°C, recombinant enzyme); 12.93 mM-1 s-1 for NADP+ (pH 10.0, 22°C, recombinant enzyme)
Function: evolution (sulfoacetaldehyde reductase (IsfD) is a member of the short-chain dehydrogenase/reductase (SDR) superfamily, involved in nitrogen assimilation from aminoethylsulfonate (taurine) in certain environmental and human commensal bacteria. Biochemical investigations of the substrate scope of IsfD, and bioinformatics analysis of IsfD homologs, suggest that IsfD is related to the promiscuous 3-hydroxyacid dehydrogenases with diverse metabolic functions); metabolism (IsfD-dependent metabolic pathway and genome neighborhood of IsfD, overview); the bound isethionate is oriented with its hydroxyl group facing the tyrosine residue of the catalytic tetrad (Y154) and its sulfonate group forming hydrogen bond network with Y148, R195, Q244 and a water molecule. The side chains of I142, I186 and F191 further stabilize the conformation of the substrate through hydrophobic interactions. Active site structure and structure comparisons, overview; physiological function (IsfD catalyzes the reversible NADPH-dependent reduction of sulfoacetaldehyde, which is generated by transamination of taurine, forming hydroxyethylsulfonate (isethionate) as a waste product)
Variants: F191A (site-directed mutagenesis, inactive mutant); F249A (site-directed mutagenesis, inactive mutant); I142A (site-directed mutagenesis, the mutant shows 33.6% of wild-type activity); I186A (site-directed mutagenesis, the mutant shows 25.8% of wild-type activity); Q244A (site-directed mutagenesis, inactive mutant); R195A (site-directed mutagenesis, inactive mutant); R36A (site-directed mutagenesis, inactive mutant); R37A (site-directed mutagenesis, inactive mutant); S141A (site-directed mutagenesis, inactive mutant); T13A (site-directed mutagenesis, the mutant shows 7.8% of wild-type activity); Y148A (site-directed mutagenesis, inactive mutant); Y154A (site-directed mutagenesis, inactive mutant)
Subunits: homotetramer (4 * 27000, about, sequence calculation); IsfD forms a homotetramer in both crystal and solution states, with the C-terminal tail of each subunit interacting with the C-terminal tail of the diagonally opposite subunit, forming an antiparallel beta-sheet that constitutes part of the substrate-binding site. The sulfonate group of isethionate is stabilized by a hydrogen bond network formed by the residues Y148, R195, Q244 and a water molecule. In addition, F249 from the diagonal subunit restrains the conformation of Y148 to further stabilize the orientation of the sulfonate group. Quaternary, subunit structure of IsfD and the structure-based sequence alignments of IsfD with selected SDR members, overview
Molecular weight: 101000 Da (recombinant enzyme, gel filtration)
pH optimum: 10 (recombinant enzyme)
Temperature optimum: 40 °C (recombinant enzyme)
Thermal stability: 58 °C (melting temperature of enzyme IsfD)
Crystal structure: purified His-tagged enzyme IsfD in a ternary complex with NADPH and isethionate, hanging drop vapor diffusion method, mixing of protein in 10 mM HEPES, pH 7.4, 50 mM KCl, 1 mM TCEP (tris(2-carboxyethyl)phosphine), with reservoir solution containing 0.2 M ammonium acetate, 0.1 M sodium citrate, pH 5.5, 30% w/v PEG 4000, 5 mM NADPH, and 0.4 M isethionate, X-ray diffraction structure determination and analysis at 2.8 A resolution, molecular replacement using 2NWQ as a search model, structure comparisons, overview
Cloning: gene isfD, recombinant expression of His-tagged enzyme in Escherichia coli strain BL21(DE3) from plasmid HMT-IsfD
Purification: recombinant His-tagged enzyme from Escherichia coli strain BL21(DE3) by streptomycin sulfate precipitation, cobalt affinity chromatography, His-tag cleavage by TEV protease, dialysis, anion exchange chromatography, ultrafiltration, and gel filtration
Names used: IsfD

Rohwerder, T. New structural insights into bacterial sulfoacetaldehyde and taurine metabolism (2020), Biochem. J., 477, 1367-1371 .
Organisms: Klebsiella oxytoca
Protein: isfD (D3U1D9)
Natural substrates and products: 2-sulfoacetaldehyde + NADPH + H+ <=> isethionate + NADP+
Cofactors: NADP+; NADPH (binding structure analysis from crystal structure (PDB ID 6IXJ))
Function: evolution (among the dehydrogenases and reductases from taurine metabolism, only IsfD belongs to the short-chain dehydrogenase/reductase (SDR) superfamily. IsfD is closely related to YdfG from Escherichia coli (49% identical residues at 97% query cover) that has been characterized at first as serine dehydrogenase but functions also as malonic semialdehyde reductase in vivo); metabolism (the enzyme catalyzes the reversible reduction in sulfoacetaldehyde to the corresponding alcohol isethionate. This is a key step in detoxification of the carbonyl intermediate formed in bacterial nitrogen assimilation from the alpha-aminoalkanesulfonic acid taurine. Bacterial taurine degradation is widespread, bacterial pathways for the degradation of taurine, overview); structure-function analysis of IsfD, overview; physiological function (like other aldehydes, sulfoacetaldehyde is potentially toxic and can be oxidized to sulfoacetate. In most taurine-degrading bacteria, however, it is reduced to the corresponding alcohol isethionate. In case this alcohol is excreted as the end product of taurine catabolism, the sulfur and carbon atoms are not assimilated. Although catalyzing serine and 3-hydroxypropionate oxidation as well, the role of IsfD in taurine metabolism and sulfoacetaldehyde reduction to isethionate is clearly corroborated by the operon-like association of the corresponding gene isfD together with genes encoding taurine uptake by transporter TauABC and deamination by transaminase Toa in Klebsiella oxytoca. There are physiological roles of IsfD-related SDR 3-hydroxyacid dehydrogenases)
Subunits: homotetramer (in the tetrameric structure of IsfD, the respective diagonal subunits cross-interact strongly via their C-terminal tails. The latter region with beta-sheets 8 and 9 protrudes away from the main subunit body and reaches the active site of the opposite subunit. Thus, stabilization of the substrate-binding loop in the closed conformation is accomplished. In particular, C-terminal residue F248 is located close to side chains of active site amino acids I142 and Y148 of the diagonal subunit. This important interaction results in a proper positioning of Y148 for hydrogen bonding with the sulfonate group of isethionate. Enzyme structure comparisons, detailed overview)
Names used: IsfD

Zhou, Y.; Wei, Y.; Nanjaraj Urs, A.N.; Lin, L.; Xu, T.; Hu, Y.; Ang, E.L.; Zhao, H.; Yuchi, Z.; Zhang, Y. Identification and characterization of a new sulfoacetaldehyde reductase from the human gut bacterium Bifidobacterium kashiwanohense (2019), Biosci. Rep., 39, BSR20190715 .
Organisms: Chromohalobacter salexigens, Chromohalobacter salexigens 1H11, Chromohalobacter salexigens ATCC BAA-138, Chromohalobacter salexigens CIP 106854, Chromohalobacter salexigens DSM 3043, Chromohalobacter salexigens NCIMB 13768
Protein: isfD (Q1R183) [Chromohalobacter salexigens, Chromohalobacter salexigens 1H11, Chromohalobacter salexigens ATCC BAA-138, Chromohalobacter salexigens CIP 106854, Chromohalobacter salexigens DSM 3043, Chromohalobacter salexigens NCIMB 13768]
Natural substrates and products: 2-sulfoacetaldehyde + NADPH + H+ <=> isethionate + NADP+ [Chromohalobacter salexigens, Chromohalobacter salexigens DSM 3043, Chromohalobacter salexigens ATCC BAA-138, Chromohalobacter salexigens NCIMB 13768, Chromohalobacter salexigens 1H11, Chromohalobacter salexigens CIP 106854]
Cofactors: NADP+ [Chromohalobacter salexigens]; NADPH [Chromohalobacter salexigens]
Function: evolution (the enzyme sulfoacetaldehyde reductase IsfD belongs to the short-chain dehydrogenase/reductase (SDR) family) [Chromohalobacter salexigens]; metabolism (in the pathway, taurine is imported by a taurine ABC transporter (TauABC), and converted into sulfoacetaldehyde by taurine:oxoglutarate aminotransferase (Toa), generating glutamate as an intermediate for nitrogen metabolism. The NADPH-dependent sulfoacetaldehyde reductase (IsfD), belonging to the SDR family, generates isethionate as a waste produce, which is exported by the putative isethionate exporter (IsfE)) [Chromohalobacter salexigens]; physiological function (hydroxyethylsulfonate (isethionate (Ise)) is generated by the sulfoacetaldehyde reductases from human gut bacteria. Isethionate is thought to be derived from aminoethylsulfonate (taurine), as a byproduct of taurine nitrogen assimilation by certain anaerobic bacteria inhabiting the taurine-rich mammalian gut) [Chromohalobacter salexigens]
Cloning: gene isfD, genetic structure [Chromohalobacter salexigens]
Names used: IsfD [Chromohalobacter salexigens]